Co-activation;DNA-Binding: sequence-specific;TF Binding: TF co-factor binding;TF Gene
Organism: Homo sapiens
Source: Lambert2018, tfcat annot

Members (7):
DDIT3, EN2, MESP2, NR1H4, PATZ1, RELB, SMAD9